Migration of Airway Smooth Muscle Cells
Migration of Airway Smooth Muscle Cells. William T. Gerthoffer. Proc Am Thorac Soc. 2008 Jan 1;5(1):97-105. PMC2645306, F2

Signaling pathways that regulate actin polymerization and myosin II motors in smooth muscle cell migration. Activation of G protein–coupled receptors (GPCR) and receptor tyrosine kinases (RTK) initiates activation of parallel signaling cascades that culminate in actin filament remodeling, and changes matrix adhesiveness and regulation of myosin II motors that generate traction force. Immediate post-receptor events include activation of trimeric G proteins, Src family tyrosine kinases, phospholipase C (PLC) and PIP2, PI3-kinases (PI3-K), and increased Ca2+. Multiple small G proteins (RhoA, Rac, Cdc42) and calmodulin (CaM) then activate downstream targets that are shown here in darker shades of red. Some targets are effector proteins that regulate actin polymerization including the formins (mDIA1 and mDIA2), WAVE and WASP, and the ARP2/3 complex. Other targets include members of the MAP kinase family (p38 MAPK and ERK), Rho kinases (ROCK), and p21-activated protein kinases (PAK). The signaling kinases phosphorylate other protein kinases (MAPKAPK, LIMK) or phosphatases (MLCP) to regulate effector proteins (dark blue ovals) that control actin polymerization and traction forces generated by myosin II. Most of the schematic is organized as sets of parallel linear signaling cascades, which is an oversimplification for the sake of clarity. Pathway convergence and crosstalk are known to occur between the pathways shown. Regulation of MLCK is a good example where both positive and negative inputs are integrated to determine the level of myosin II regulatory light chain phosphorylation and traction force. Reprinted by permission from Reference .

Candidate Homo sapiens genes, from OCR of the figure and alias matching: SRC, RHOA, CDC42
